O-Antigens (cpd29426) in ModelSEED biochemistry

Synonyms: an O antigen; an O polysaccharide; an O side-chain; an O-specific polysaccharide

MetaCyc O-Antigens

Formed in:
- O-Antigens [inside] <=> O-Antigens [outside] (rxn29059)
Consumed in:
- lipid A-core + O-Antigens <=> H2O + Lipopolysaccharides (rxn42540)
- Lipooligosaccharide + O-Antigens <=> H2O + Lipopolysaccharides (rxn57317)